Vinblastine
Sus scrofa, Comparative Toxicogenomics Database, MeSH D014747

Effects on cell and tissue processes:
- Vinblastine results in decreased tubulin complex assembly (PMID 24748653)
